Pathway figure: The biosynthetic pathway of bicyclomycin involves five AKG-NHFe enzymes in the tailoring reactions to produce the final product bicyclomycin 183
Paper: Recent Examples of α-Ketoglutarate-Dependent Mononuclear Non-Haem Iron Enzymes in Natural Product Biosyntheses. Shu-Shan Gao, et al. Nat Prod Rep. 2018 Aug 15;35(8):792-837. PMC6093783, Fig. 19
Automatic matches of the figure's words to Homo sapiens gene names (unchecked): TNFRSF17

Caption: The biosynthetic pathway of bicyclomycin involves five αKG-NHFe enzymes in the tailoring reactions to produce the final product bicyclomycin 183.
